ModelSEED model template for Gram-negative bacteria, version 7. Each reaction is followed by the functional roles that bring it into a model.

NAD + 2 L-Glutamate <=> NADH + 2-Oxoglutarate + L-Glutamine + H+ (rxn00069; conditional)
NADP + 2 L-Glutamate <=> NADPH + 2-Oxoglutarate + L-Glutamine + H+ (rxn00085; conditional)
  requires: Glutamate synthase [NADPH] small chain (EC 1.4.1.13) AND Glutamate synthase [NADPH] large chain (EC 1.4.1.13)
H2O + NAD + L-Glutamate <=> NADH + NH3 + 2-Oxoglutarate + H+ (rxn00182; conditional)
  requires: NAD-specific glutamate dehydrogenase (EC 1.4.1.2), large form OR NAD-specific glutamate dehydrogenase (EC 1.4.1.2) OR NAD-specific glutamate dehydrogenase (EC 1.4.1.2), eukaryotic type
H2O + NADP + L-Glutamate <=> NADPH + NH3 + 2-Oxoglutarate + H+ (rxn00184; conditional)
  requires: NADP-specific glutamate dehydrogenase (EC 1.4.1.4) OR Glutamate synthase [NADPH] small chain (EC 1.4.1.13) OR Glutamate synthase [NADPH] large chain (EC 1.4.1.13)
H+ + H2CO3 <=> H2O + CO2 (rxn00102; conditional)
  requires: Carbonic anhydrase (EC 4.2.1.1) OR (Carbonic anhydrase, alpha class (EC 4.2.1.1) AND Carbonic anhydrase, beta class (EC 4.2.1.1))
H2O + NAD + NH3 <=> NADH + 2 H+ + Hydroxylamine (rxn00109; conditional)
  requires: Hydroxylamine reductase (EC 1.7.-.-) OR hydroxylamine reductase (EC 1.7.99.1)
H2O + 2 ATP + CO2 + NH3 => 2 ADP + Phosphate + 3 H+ + Carbamoylphosphate (rxn00113; conditional)
  requires: CTP synthase (EC 6.3.4.2)
ATP + Carbamate => ADP + Carbamoylphosphate (rxn01016; conditional)
H2O + Cytochrome c3+ + NO <=> 2 H+ + Nitrite + Cytochrome c2+ (rxn00567; conditional)
3 NADH + 5 H+ + Nitrite => 2 H2O + 3 NAD + NH3 (rxn00568; conditional)
  requires: Nitrite reductase probable electron transfer 4Fe-S subunit (EC 1.7.1.4) AND Nitrite reductase [NAD(P)H] small subunit (EC 1.7.1.4) AND Nitrite reductase probable [NAD(P)H] subunit (EC 1.7.1.4) AND Nitrite reductase [NAD(P)H] large subunit (EC 1.7.1.4)
NADH [cytosol] + H+ [cytosol] + 2 NO [extracellular] => H2O [cytosol] + NAD [cytosol] + Nitrous oxide [extracellular] (rxn01806; conditional)
  requires: Nitric-oxide reductase (EC 1.7.99.7), quinol-dependent OR Anaerobic nitric oxide reductase flavorubredoxin OR (Nitric-oxide reductase subunit C (EC 1.7.99.7) AND Nitric-oxide reductase subunit B (EC 1.7.99.7))
H+ + H2CO3 + Cyanate <=> CO2 + Carbamate (rxn02529; conditional)
  requires: Cyanate hydratase (EC 4.2.1.104)
2 H+ + Carbamate => CO2 + NH3 (rxn05064; spontaneous)
  requires: Cyanate hydratase (EC 4.2.1.104)
2 H2O + NH3 + 6 Cytochrome c3+ <=> 8 H+ + Nitrite + 6 Cytochrome c2+ (rxn03978; conditional)
3 NADPH + 5 H+ + Nitrite => 2 H2O + 3 NADP + NH3 (rxn00569; conditional)
  requires: Nitrite reductase probable electron transfer 4Fe-S subunit (EC 1.7.1.4) AND Nitrite reductase [NAD(P)H] small subunit (EC 1.7.1.4) AND Nitrite reductase probable [NAD(P)H] subunit (EC 1.7.1.4) AND Nitrite reductase [NAD(P)H] large subunit (EC 1.7.1.4)
H2O + NO + Oxidized azurin <=> 2 H+ + Nitrite + Reduced azurin (rxn05890; conditional)
  requires: Copper-containing nitrite reductase (EC 1.7.2.1)
H2O + Nitrite + 2 Oxidizedferredoxin <=> 2 H+ + Nitrate + 2 Reducedferredoxin (rxn05894; conditional)
  requires: ferredoxin-nitrate reductase OR ferredoxin---nitrate reductase (EC 1.7.7.2)
H2O + NAD + Nitrite <=> NADH + H+ + Nitrate (rxn00571; conditional)
H2O + NADP + Nitrite <=> NADPH + H+ + Nitrate (rxn00572; conditional)
8 H+ + Nitrite + 6 Reducedferredoxin => 2 H2O + NH3 + 6 Oxidizedferredoxin (rxn05893; conditional)
  requires: Ferredoxin--nitrite reductase (EC 1.7.7.1)
16 H2O + 16 ATP + N2 + 8 Reducedferredoxin => 16 ADP + 16 Phosphate + 2 NH3 + 6 H+ + 8 Oxidizedferredoxin + H2 (rxn06874; conditional)
  requires: Nitrogenase (iron-iron) beta chain (EC 1.18.6.1) AND Nitrogenase (iron-iron) delta chain (EC 1.18.6.1) AND Nitrogenase (iron-iron) reductase and maturation protein AnfH AND Nitrogenase (molybdenum-iron) beta chain (EC 1.18.6.1) AND Nitrogenase (molybdenum-iron) alpha chain (EC 1.18.6.1) AND Nitrogenase (molybdenum-iron) reductase and maturation protein NifH AND Nitrogenase (iron-iron) alpha chain (EC 1.18.6.1)

The pathway above is Nitrogen metabolism.